RNAi Phenotype Association in C
NemaPath: online exploration of KEGG-based metabolic pathways for nematodes. Todd Wylie, et al. BMC Genomics. 2008;9:525-525. PMC2588608, F3

RNAi Phenotype Association in C. elegans. The NemaPath pathway viewer displaying RNAi phenotype information for C. elegans mappings to the Cysteine metabolism pathway at the specified E-value of 1 × 10-5 or better. Nodes outlined in red indicate a mapping between that EC id and a C. elegans gene with a known RNAi knockdown phenotype. Nodes with a yellow border indicate a mapping to a C. elegans gene where RNAi knockdown resulted in the wildtype trait. Blue borders (none shown here) would indicate that a C. elegans gene for which no RNAi information is known is mapping to a given EC id node.
